A biochemical reaction

## Equation
Acetyl-CoA + Cinnamyl alcohol <=> CoA + Cinnamyl acetate

## Compounds
- CoA (C00010, C21H36N7O16P3S)
- Acetyl-CoA (C00024, C23H38N7O17P3S)
- Cinnamyl alcohol (C02394, C9H10O)
- Cinnamyl acetate (C12299, C11H12O2)

## Substrate-product pairs
- CoA / Acetyl-CoA (RC00004)
- Cinnamyl alcohol / Cinnamyl acetate (RC00041)

The reaction described above: acetyl-CoA:cinnamyl alcohol O-acetyltransferase
KEGG reaction R10474

## Enzymes
- acetyl-CoA-benzylalcohol acetyltransferase (EC 2.3.1.224)

## Cross-references
- RHEA: 36154
